Hexose transporter HXT17 (HXT17, YNR072W, UniProt P53631)

Organism: Saccharomyces cerevisiae S288C
Location: Membrane; Multi-pass membrane protein
General function: Involved in transmembrane transporter activity
Specific function: Probable glucose transporter

Metabolites:
D-Glucose; D-Fructose; hydron; D-Mannose

Gene Ontology:
Component: membrane; membrane part; intrinsic to membrane; integral to membrane; cell part
Function: transporter activity; transmembrane transporter activity; substrate-specific transmembrane transporter activity
Process: transmembrane transport; establishment of localization; transport

References:
PMID 9169873